C2b-C2b:*-*:C1b+N2b-C1b+N2b; N2b-N2b:*-*:C2b+O1b-C2b+O1b
KEGG reaction class RC01159 (atom-type changes at the reaction centre, the different atoms and the matched atoms)

Substrate-product pairs
* (E)-4-Hydroxyphenylacetaldoxime / (Z)-4-Hydroxyphenylacetaldoxime
* (Z)-Phenylacetaldehyde oxime / (E)-Phenylacetaldoxime

Reactions
* (E)-Phenylacetaldoxime <=> (Z)-Phenylacetaldehyde oxime (R10041)
* (E)-4-Hydroxyphenylacetaldehyde oxime <=> (Z)-4-Hydroxyphenylacetaldehyde oxime (R11442)

Pathways
* Cyanoamino acid metabolism (rn00460)
* Metabolic pathways (rn01100)
* Biosynthesis of secondary metabolites (rn01110)

Orthologs
* phenylacetaldehyde oxime monooxygenase [EC:1.14.14.44] (K00495)
* 4-hydroxyphenylacetaldehyde oxime monooxygenase [EC:1.14.14.37] (K13029)
